A drug group

## Class
* Neuropsychiatric agent
* DG03199  Antiepileptic agent
* DG02037  GABA mimetic antiepileptic

The drug group described above: Tiagabine
KEGG drug group DG00850

## Members
* D08588  Tiagabine (INN)
* D02097  Tiagabine hydrochloride (USP)  <US>

## Comment
* ATC code: N03AG06
